A compound

Properties
  Sequence: (A chain) SNLDEDIIAE ENIVSRSEFP ESWLWNVEDL KEPPKNGIST KLMNIFLKDS ITTWEILAVS MSDKKGICVA DPFEVTVMQD FFIDLRLPYS VVRNEQVEIR AVLYNYRQNQ ELKVRVELLH NPAFCSLATT KRRHQQTVTI PPKSSLSVPY VIVPLKTGLQ EVEVKAAVYH HFISDGVRKS LKVVPEGIRM NKTVAVRTLD PERLGREGVQ KEDIPPADLS DQVPDTESET RILLQGTPVA QMTEDAVDAE RLKHLIVTPS GCGEQNMIGM TPTVIAVHYL DETEQWEKFG LEKRQGALEL IKKGYTQQLA FRQPSSAFAA FVKRAPSTWL TAYVVKVFSL AVNLIAIDSQ VLCGAVKWLI LEKQKPDGVF QEDAPVIHQE MIGGLRNNNE KDMALTAFVL ISLQEAKDIC EEQVNSLPGS ITKAGDFLEA NYMNLQRSYT VAIAGYALAQ MGRLKGPLLN KFLTTAKDKN RWEDPGKQLY NVEATSYALL ALLQLKDFDF VPPVVRWLNE QRYYGGGYGS TQATFMVFQA LAQYQKDAPD HQELNLDVSL QLPSRSSKIT HRIHWESASL LRSEETKENE GFTVTAEGKG QGTLSVVTMY HAKAKDQLTC NKFDLKVTIK PAPETEKRPQ DAKNTMILEI CTRYRGDQDA TMSILDISMM TGFAPDTDDL KQLANGVDRY ISKYELDKAF SDRNTLIIYL DKVSHSEDDC LAFKVHQYFN VELIQPGAVK VYAYYNLEES CTRFYHPEKE DGKLNKLCRD ELCRCAEENC FIQKSDDKVT LEERLDKACE PGVDYVYKTR LVKVQLSNDF DEYIMAIEQT IKSGSDEVQV GQQRTFISPI KCREALKLEE KKHYLMWGLS SDFWGEKPNL SYIIGKDTWV EHWPEEDECQ DEENQKQCQD LGAFTESMVV FGCPN (Disulfide bridge: 125-765) (B chain) SPMYSIITPN ILRLESEETM VLEAHDAQGD VPVTVTVHDF PGKKLVLSSE KTVLTPATNH MGNVTFTIPA NREFKSEKGR NKFVTVQATF GTQVVEKVVL VSLQSGYLFI QTDKTIYTPG STVLYRIFTV NHKLLPVGRT VMVNIENPEG IPVKQDSLSS QNQLGVLPLS WDIPELVNMG QWKIRAYYEN SPQQVFSTEF EVKEYVLPSF EVIVEPTEKF YYIYNEKGLE VTITARFLYG KKVEGTAFVI FGIQDGEQRI SLPESLKRIP IEDGSGEVVL SRKVLLDGVQ NPRAEDLVGK SLYVSATVIL HSGSDMVQAE RSGIPIVTSP YQIHFTKTPK YFKPGMPFDL MVFVTNPDGS PAYRVPVAVQ GEDTVQSLTQ GDGVAKLSIN THPSQKPLSI TVRTKKQELS EAEQATRTMQ ALPYSTVGNS NNYLHLSVLR TELRPGETLN VNFLLRMDRA HEAKIRYYTY LIMNKGRLLK AGRQVREPGQ DLVVLPLSIT TDFIPSFRLV AYYTLIGASG QREVVADSVW VDVKDSCVGS LVVKSGQSED RQPVPGQQMT LKIEGDHGAR VVLVAVDKGV FVLNKKNKLT QSKIWDVVEK ADIGCTPGSG KDYAGVFSDA GLTFTSSSGQ QTAQRAELQC PQPAA (Disulfide bridge: A68-B537)
  Type: Peptide
  Organism: Homo sapiens

Pathways
  Complement and coagulation cascades (map04610)

Networks
  Herpes simplex virus 1 (HSV-1) (nt06168)
  Complement cascade (nt06513)

This compound is Complement component 3b.
KEGG compound C22533
Also called: C3b

Cross-references
  PubChem: 497619892
